PIH1D1 (PIH1 domain containing 1)
Signalling relations curated in SPIKE. Organism: Homo sapiens.

- Interacts with: MAP3K3 (Y2H) [PMID 14743216, 17145710]; TSC22D4 (Y2H) [PMID 16189514, 17145710]